Class: transporter

Ligands:
Approved drug: elobixibat (inhibitor, inhibition; pIC50 8.9; human)
Approved drug: linerixibat (inhibitor, inhibition; pIC50 7.4; human; PMID 23678871)
Approved drug: maralixibat (inhibitor, inhibition; pIC50 9.6; human; PMID 16134951)
Approved drug: odevixibat (inhibitor, inhibition; pIC50 9.8; human)
264W94 (inhibitor, inhibition, non-selective; pIC50 7.3; human; PMID 14552767, 23678871)
SC-435 (inhibitor, inhibition, non-selective; pIC50 8.8; human; PMID 12810816)
[3H]taurocholic acid (non-selective; human; PMID 9458785)

Target: Sodium/bile acid and sulphated solute cotransporter 2
Family: SLC10 family of sodium-bile acid co-transporters
Genes: human SLC10A2; mouse Slc10a2; rat Slc10a2